MNXR144916: NADH:ubiquinone oxidoreductase

Reaction: AH2 + ubiquinone-2 = ubiquinol-2 + A
Not balanced or not checked.
Compounds:
- AH2 (MNXM1102421; seedM:cpd11610)
- ubiquinone-2 (MNXM723089; chebi:46372), C19H26O4, charge 0, SMILES COC1=C(OC)C(=O)C(C/C=C(\C)CCC=C(C)C)=C(C)C1=O
- ubiquinol-2 (MNXM13204; chebi:167578), C19H28O4, charge 0, SMILES COC1=C(O)C(C)=C(C/C=C(\C)CCC=C(C)C)C(O)=C1OC
- A (MNXM35; chebi:13193), H4*, charge 0, SMILES [H][*]([H])([H])[H]
EC numbers: 1.6.5.3 (Transferred entry: 7.1.1.2)

The same reaction in each source database:
- ModelSEED rxn14356 (NADH:ubiquinone oxidoreductase; R02166): A + QH2 = AH2 + Q
